Caption: Schematic illustration of potential signaling pathways. Schematic diagram of BQG potential protective effects against skin fibrosis by regulating targets of Notch signaling pathway.
Paper: Bufei Qingyu Granules Inhibit the Development of Systemic Sclerosis via Notch-1/Jagged-2 Signaling Pathway. Minhui Su, et al. Evid Based Complement Alternat Med. 2019;2019:6709278. PMC6633870, F10
Pathway figure: Potential signaling pathways
